9-decenoyl-CoA (cpd41274) in ModelSEED biochemistry

formula C31H48N7O17P3S, charge -4; SMILES C=CCCCCCCCC(=O)SCCNC(=O)CCNC(=O)[C@H](O)C(C)(C)COP(=O)([O-])OP(=O)([O-])OC[C@H]1O[C@@H](n2cnc3c(N)ncnc32)[C@H](O)[C@@H]1OP(=O)([O-])[O-]; InChIKey BDHWPVPKCWWQPF-HSJNEKGZSA-J

Synonyms: 9-decenoyl-coenzyme A(4-)

ChEBI 84214

Formed in:
- ATP + CoA + 9-decenoate <=> PPi + AMP + 9-decenoyl-CoA (rxn51875)
Consumed in:
- 2 H+ + 2 Malonyl-CoA + 9-decenoyl-CoA <=> 3 CoA + 2 CO2 + 4-hydroxy-6-(non-8-en-1-yl)-pyran-2-one (rxn52170)
- 3 H+ + 3 Malonyl-CoA + 9-decenoyl-CoA <=> 4 CoA + 3 CO2 + 4-hydroxy-6-(2-oxoundec-10-en-1-yl)pyran-2-one (rxn52184)